Neurogenic bladder tissues exhibit elevated levels of inflammatory mediators IL-1B and IL-6, which activate CD73 on the cell surface
CD73 overexpression in ADSCs accelerates bladder repair by regulating the NFκB/NLRP3/caspase-1 signaling axis in neurogenic bladder rats. Guanqun Zhu, et al. NPJ Regen Med. 2026;11(NA). PMC12905141, F6

CD73 activation upregulates VEGF expression, further stimulating the PI3K/AKT/mTOR pathway to enhance cell proliferation. Simultaneously, it inhibits NFκB phosphorylation, suppressing the NFκB/NLRP3/caspase-1 axis, thereby preventing apoptosis and reducing IL-1β and IL-6 levels. Moreover, activated CD73 increases SDF-1 expression, which interacts with its receptor CXCR4 to direct cell migration to damaged bladder tissue

Text mining of the figure suggests these Homo sapiens genes: NLRP3, CXCR4, MTOR
